EC 3.2.1.21: beta-glucosidase (BRENDA) (part 6 of 32)
Reaction: Hydrolysis of terminal, non-reducing beta-D-glucosyl residues with release of beta-D-glucose

Protein in Aspergillus oryzae: studied in [Riou 1998, Wiseman 1982, Fukuda 2007, Zhang 2007]; family 3 enzyme [Langston 2006]; AO090003001511 (Q2UIR4), AO090003000497 (Q2UL94) (AO090003001511 (Q2UIR4): isoform BGL1; AO090003000497 (Q2UL94): isoform BGL3) [Kaya 2008]; bglA (Q2UUD6) [Kotaka 2008]; enzyme is purified from the protoplast fusant of Aspergillus oryzae 3.481 and Aspergillus niger 3.316 [Zhu 2011]
Reaction and mechanism in Aspergillus oryzae: celloheptaose + 6 H2O = 7 beta-D-glucose (W293 of the SDW segment, which is the residue next to the nucleophile D292 in family 3 BGL, is very important for hydrolytic reaction as a binder to a substrate. G294 of the SDWG sequence might play an important role in catalysis, interaction between the sugar rings and aromatic ring of W293 at the entrance of the catalytic pocket enhances the substrate recognition of beta-glucosidase) [Fukuda 2007]
Natural substrates and products in Aspergillus oryzae: 2-O-beta-D-glucopyranosyl-D-glucopyranose + H2O -> beta-D-glucose + D-glucose (low activity) [Riou 1998]; 2-O-beta-D-glucopyranosyl-D-glucopyranose + H2O -> beta-D-glucose + D-glucose (sophorose) [Riou 1998]; 3-O-alpha-D-glucopyranosyl-D-glucose + H2O -> alpha-D-glucose + D-glucose (nigerose) [Riou 1998]; 3-O-beta-D-glucopyranosyl-D-glucopyranose + H2O -> beta-D-glucose + D-glucose (laminaribiose) [Riou 1998]; 4-O-alpha-D-glucopyranosyl-D-glucose -> alpha-D-glucose + D-glucose (maltose) [Riou 1998]; 4-O-beta-D-galactopyranosyl-D-glucose + H2O -> beta-D-galactose + D-glucose (lactose) [Riou 1998]; 4-O-beta-D-glucopyranosyl-D-glucose + H2O -> beta-D-glucose + D-glucose (cellobiose) [Riou 1998, Wiseman 1982]; 4-O-beta-D-xylopyranosyl-D-xylose + H2O -> beta-D-xylose + D-xylose [Riou 1998]; 6-O-alpha-D-glucopyranosyl-D-glucose + H2O -> alpha-D-glucose + D-glucose (isomaltose) [Riou 1998]; 6-O-beta-D-glucopyranosyl-D-glucose + H2O -> beta-D-glucose + D-glucose (low activity) [Riou 1998]; 6-O-beta-D-glucopyranosyl-D-glucose + H2O -> beta-D-glucose + D-glucose (gentiobiose) [Riou 1998]; cellopentaose + 4 H2O -> 5 D-glucose [Riou 1998]; cellotetraose + 3 H2O -> 4 D-glucose [Riou 1998]; cellotriose + 2 H2O -> 3 D-glucose [Riou 1998]; laminarin + H2O -> beta-D-glucose + ? (low activity) [Riou 1998]; cellobiose + H2O -> 2 beta-D-glucose [Fukuda 2007]; piceid + H2O -> resveratrol + beta-D-glucose [Zhang 2007]
Substrates and products in Aspergillus oryzae: 4-nitrophenyl beta-D-galactoside + H2O -> 4-nitrophenol + beta-D-galactose (low activity) [Riou 1998]; 4-nitrophenyl beta-D-glucopyranoside + H2O -> 4-nitrophenol + D-glucopyranose [Riou 1998]; 4-nitrophenyl beta-D-xylopyranoside + H2O -> 4-nitrophenol + beta-D-xylose [Riou 1998, Wiseman 1982]; 4-nitrophenyl beta-D-glucopyranoside + H2O -> 4-nitrophenol + D-glucopyranose (less active than on cellobiose) [Wiseman 1982]; methyl-beta-D-glucoside + H2O -> beta-D-glucose + methanol [Wiseman 1982]; 4-nitrophenyl beta-D-glucopyranoside + H2O -> 4-nitrophenol + beta-D-glucose [Langston 2006, Fukuda 2007]; beta-gentiobiose + H2O -> 2 D-glucose [Langston 2006]; cellobiose + H2O -> 2 D-glucose [Langston 2006]; laminaribiose + H2O -> D-glucose [Langston 2006, Kotaka 2008]; substrate specificity, overview [Langston 2006]; sophorose + H2O -> 2 D-glucose [Langston 2006]; 4-nitrophenyl beta-D-cellobioside + 2 H2O -> 4-nitrophenol + 2 beta-D-glucose [Fukuda 2007]; cellobiose + H2O -> 2 beta-D-glucose (interaction between the sugar rings and aromatic ring of W293 at the entrance of the catalytic pocket enhances the substrate recognition of beta-glucosidase) [Fukuda 2007]; 4-nitrophenyl beta-D-galactopyranoside + H2O -> 4-nitrophenol + beta-D-galactose (low activity) [Zhang 2007]; 4-nitrophenyl beta-D-glucopyranoside + H2O -> 4-nitrophenol + beta-D-glucose (low activity) [Zhang 2007]; 4-nitrophenyl beta-D-xylopyranoside + H2O -> 4-nitrophenol + beta-D-xylose (low activity) [Zhang 2007]; 4-nitrophenyl beta-L-arabinopyranoside + H2O -> 4-nitrophenol + beta-L-arabinopyranose (low activity) [Zhang 2007]; no activity with 4-nitrophenyl-alpha-L-arabinoside and 4-nitrophenyl-alpha-L-rhamnoside [Zhang 2007]; piceid + H2O -> resveratrol + beta-D-glucose (specific for, high activity) [Zhang 2007]; 4-nitrophenyl beta-D-glucopyranoside + H2O -> 4-nitrophenol + D-glucopyranose (high activity) [Kaya 2008]; daidzein 7-O-(6-O-acetyl-beta-D-glucoside) + H2O -> daidzein + 6-O-acetyl-beta-D-glucose [Kaya 2008]; daidzein-7-O-beta-D-glucopyranoside + H2O -> daidzein + beta-D-glucose [Kaya 2008]; genistein-7-O-beta-D-glucopyranoside + H2O -> genistein + beta-D-glucose [Kaya 2008]; genistein-7-O-beta-D-glucosyl-6''-O-acetate + H2O -> genistein + 6-O-acetyl-beta-D-glucose [Kaya 2008]; glycitein-7-O-beta-D-glucopyranoside + H2O -> glycitein + beta-D-glucose [Kaya 2008]; glycitein-7-O-beta-D-glucosyl-6''-O-acetate + H2O -> glycitein + 6-O-acetyl-beta-D-glucose [Kaya 2008]
Substrates and products in Aspergillus oryzae: low substrate specificity for isoflavones [Kaya 2008]; 2-nitrophenyl beta-D-xylopyranoside + H2O -> 2-nitrophenol + D-xylose [Kotaka 2008]; 4-nitrophenyl beta-D-cellobioside + H2O -> 4-nitrophenol + D-cellobiose [Kotaka 2008]; 4-nitrophenyl beta-D-cellotrioside + H2O -> 4-nitrophenol + D-cellotriose [Kotaka 2008]; 4-nitrophenyl beta-D-glucopyranoside + H2O -> 4-nitrophenol + D-glucose [Kotaka 2008]; cellobiose + H2O -> 2 D-glucose (best substrate tested) [Kotaka 2008]; gentiobiose + H2O -> D-glucose [Kotaka 2008]; (2-hydroxymethylphenyl)-beta-D-glucopyranoside + H2O -> 2-hydroxymethylphenol + beta-D-glucose [Zhu 2011]
Metals and ions in Aspergillus oryzae: Mn2+ (77% stimulation at 5 mM) [Riou 1998]; no effect on piceid-beta-D-glucosidase by Ca2+, Mg2+, and Zn2+ ions [Zhang 2007]; Ca2+ (completely inhibits enzyme activity at concentration of 10 mM) [Zhu 2011]; EDTA (completely inhibits enzyme activity at concentration of 10 mM) [Zhu 2011]; Fe3+ (accelerates enzyme activity) [Zhu 2011]; K+ (completely inhibits enzyme activity at concentration of 10 mM) [Zhu 2011]; Mg2+ (completely inhibits enzyme activity at concentration of 10 mM) [Zhu 2011]; Na+ (completely inhibits enzyme activity at concentration of 10 mM) [Zhu 2011]
Activators (+) in Aspergillus oryzae: ethanol (30% stimulation at 15%, v/v , 15% stimulation at 20%, v/v) [Riou 1998]
Inhibitors (-) in Aspergillus oryzae: Ag+ (nearly complete inhibition at 5 mM) [Riou 1998]; beta-D-glucose (competitive inhibition, Ki: 1.36 mM) [Riou 1998]; castanospermine (nearly complete inhibition at 10 mM) [Riou 1998]; Cu2+ (nearly complete inhibition at 5 mM) [Riou 1998]; D-glucono-1,5-lactone (competitive inhibition, Ki: 12.5 mM) [Riou 1998]; diethyldicarbonate (nearly complete inhibition at 10 mM) [Riou 1998]; Fe3+ (strong inhibition at 5 mM) [Riou 1998]; Hg2+ (complete inhibition at 5 mM) [Riou 1998]; methyldeoxynojirimycin (strong inhibition at 10 mM) [Riou 1998]; N-bromosuccinimide (complete inhibition at 10 mM) [Riou 1998]; SDS (strong inhibition at 10 mM) [Riou 1998]; Zn2+ (strong inhibition at 5 mM) [Riou 1998]; beta-D-glucose [Wiseman 1982]; D-glucoheptose (competitive inhibition) [Langston 2006]; D-glucose (competitive inhibition) [Langston 2006]; D-glucuronamide (competitive inhibition) [Langston 2006]; D-mannose (competitive inhibition) [Langston 2006]; D-sorbose (competitive inhibition) [Langston 2006]; deoxynojirimycin (competitive inhibition) [Langston 2006]; gluconolactone (competitive inhibition) [Langston 2006]; L-idose (competitive inhibition) [Langston 2006]; IC50 values, overview [Langston 2006]; myo-inositol (competitive inhibition) [Langston 2006]; Cu2+ (strong inhibition of piceid-beta-D-glucosidase) [Zhang 2007]; glucose [Zhu 2011]
Ki in Aspergillus oryzae: 0.004 mM for deoxynojirimycin (pH 5.0, 40°C, versus 4-nitrophenyl beta-D-glucopyranoside) [Langston 2006]; 0.07 mM for gluconolactone (pH 5.0, 40°C, versus 4-nitrophenyl beta-D-glucopyranoside) [Langston 2006]; 2.9 mM for D-glucose (pH 5.0, 40°C, versus 4-nitrophenyl beta-D-glucopyranoside) [Langston 2006]; 54 mM for D-mannose (pH 5.0, 40°C, versus 4-nitrophenyl beta-D-glucopyranoside) [Langston 2006]; 130 mM for D-glucuronamide (pH 5.0, 40°C, versus 4-nitrophenyl beta-D-glucopyranoside) [Langston 2006]; 160 mM for D-sorbose (pH 5.0, 40°C, versus 4-nitrophenyl beta-D-glucopyranoside) [Langston 2006]; 330 mM for D-glucoheptose (pH 5.0, 40°C, versus 4-nitrophenyl beta-D-glucopyranoside) [Langston 2006]; 360 mM for L-idose (pH 5.0, 40°C, versus 4-nitrophenyl beta-D-glucopyranoside) [Langston 2006]; 440 mM for myo-inositol (pH 5.0, 40°C, versus 4-nitrophenyl beta-D-glucopyranoside) [Langston 2006]
KM in Aspergillus oryzae: 0.55 mM for 4-nitrophenyl-beta-D-glucoside [Riou 1998]; Michaelis-Menten kinetics [Langston 2006]; 0.29 mM for 4-nitrophenyl beta-D-glucopyranoside (pH 5.0, 40°C) [Langston 2006]; 0.36 mM for laminaribiose (pH 5.0, 40°C) [Langston 2006]; 0.7 mM for beta-gentiobiose (pH 5.0, 40°C) [Langston 2006]; 1.96 mM for cellobiose (pH 5.0, 40°C) [Langston 2006]; 2.48 mM for sophorose (pH 5.0, 40°C) [Langston 2006]; 0.92 mM for 4-nitrophenyl-beta-D-glucopyranoside (pH 5.0, 60°C) [Zhang 2007]; 0.035 mM for (2-hydroxymethylphenyl)-beta-D-glucopyranoside (pH 4.8, 65°C) [Zhu 2011]
kcat in Aspergillus oryzae: 370 s-1 for 4-nitrophenyl beta-D-glucopyranoside (pH 5.0, 40°C) [Langston 2006]; 820 s-1 for sophorose (pH 5.0, 40°C) [Langston 2006]; 930 s-1 for laminaribiose (pH 5.0, 40°C) [Langston 2006]; 950 s-1 for beta-gentiobiose (pH 5.0, 40°C) [Langston 2006]; 1000 s-1 for cellobiose (pH 5.0, 40°C) [Langston 2006]
Specific activity in Aspergillus oryzae: 1.07 µmol/min/mg [Riou 1998]; 176 µmol/min/mg (purified enzyme, substrate 4-nitrophenyl beta-D-glucopyranoside, 60°C) [Langston 2006]; 350 µmol/min/mg (purified enzyme, substrate cellobiose, 40°C) [Langston 2006]; 3.3 µmol/min/mg (purified enzyme, substrate piceid) [Zhang 2007]
Localisation in Aspergillus oryzae: extracellular (most effective induction of enzyme synthesis in medium containing quercetin) [Riou 1998]; extracellular [Wiseman 1982]
Source tissue in Aspergillus oryzae: cell culture [Wiseman 1982]
Variants in Aspergillus oryzae: G294A (site-directed mutagenesis, the mutant shows slightly reduced activity compared to the wild-type enzyme) [Fukuda 2007]; G294C (site-directed mutagenesis, the mutant shows slightly reduced activity compared to the wild-type enzyme) [Fukuda 2007]; G294D (site-directed mutagenesis, the mutant shows similar activity as the wild-type enzyme) [Fukuda 2007]; G294E (site-directed mutagenesis, the mutant shows slightly reduced activity compared to the wild-type enzyme) [Fukuda 2007]; G294F (site-directed mutagenesis, the mutant shows 1.5fold higher activities for substrate recognition than the wild-type enzyme) [Fukuda 2007]; G294H (site-directed mutagenesis, the mutant shows slightly reduced activity compared to the wild-type enzyme) [Fukuda 2007]; G294I (site-directed mutagenesis, the mutant shows slightly reduced activity compared to the wild-type enzyme) [Fukuda 2007]; G294K (site-directed mutagenesis, the mutant shows slightly reduced activity compared to the wild-type enzyme) [Fukuda 2007]; G294L (site-directed mutagenesis, the mutant shows slightly reduced activity compared to the wild-type enzyme) [Fukuda 2007]; G294M (site-directed mutagenesis, the mutant shows slightly reduced activity compared to the wild-type enzyme) [Fukuda 2007]; G294N (site-directed mutagenesis, the mutant shows slightly reduced activity compared to the wild-type enzyme) [Fukuda 2007]; G294P (site-directed mutagenesis, the mutant shows highly reduced activity compared to the wild-type enzyme) [Fukuda 2007]; G294Q (site-directed mutagenesis, the mutant shows slightly reduced activity compared to the wild-type enzyme) [Fukuda 2007]; G294R (site-directed mutagenesis, the mutant shows highly reduced activity compared to the wild-type enzyme) [Fukuda 2007]; G294S (site-directed mutagenesis, the mutant shows highly reduced activity compared to the wild-type enzyme) [Fukuda 2007]; G294T (site-directed mutagenesis, the mutant shows slightly reduced activity compared to the wild-type enzyme) [Fukuda 2007]; G294V (site-directed mutagenesis, the mutant shows slightly reduced activity compared to the wild-type enzyme) [Fukuda 2007]; G294W (site-directed mutagenesis, the mutant shows 1.5fold higher activities for substrate recognition than the wild-type enzyme) [Fukuda 2007]; G294Y (site-directed mutagenesis, the mutant shows 1.6fold higher activities for substrate recognition than the wild-type enzyme) [Fukuda 2007]; rapid construction of a library of mutant BGL1 from Aspergillus oryzae by yeast cell surface engineering [Fukuda 2007]
Variants in Aspergillus oryzae: co-expression of beta-glucosidase and endoglucanase in Saccharomyces cerevisiae. Ethanol fermentation from 20 g per l barley beta-glucan with the co-displaying strain reaches 7.94 g per l ethanol after 24 h of fermentation. The conversion rate of ethanol is 69.6% of the theoretical ethanol concentration [Kotaka 2008]
Subunits in Aspergillus oryzae: monomer (1 * 43000, SDS-PAGE) [Riou 1998]; dimer [Wiseman 1982]; x * 120000, SDS-PAGE [Langston 2006]; monomer (1 * 77000, piceid-beta-D-glucosidase, SDS-PAGE) [Zhang 2007]
Molecular weight in Aspergillus oryzae: 43000 Da (gel filtration) [Riou 1998]; 218000 Da [Wiseman 1982]; 120000 Da (x * 120000, SDS-PAGE) [Langston 2006]; 77000 Da (about, piceid-beta-D-glucosidase, gel filtration) [Zhang 2007]; 125000 Da (SDS-PAGE) [Zhu 2011]
pH optimum in Aspergillus oryzae: 5 [Riou 1998, Langston 2006]; 4-5 [Wiseman 1982]; 5 (assay at) [Fukuda 2007]; 5 (piceid-beta-D-glucosidase) [Zhang 2007]; 4.8 (assay at) [Zhu 2011]; 5.4 [Zhu 2011]
pH range in Aspergillus oryzae: 4-6 (67% of maximal activity at pH 4.0, 85% at pH 6.0) [Langston 2006]; 3-7 (pH profile) [Zhang 2007]
Temperature optimum in Aspergillus oryzae: 50 °C [Riou 1998]; 60 °C [Langston 2006]; 30 °C (assay at) [Fukuda 2007]; 60 °C (piceid-beta-D-glucosidase) [Zhang 2007]; 65 °C [Zhu 2011]
Temperature range in Aspergillus oryzae: 40-65 °C [Langston 2006]; 30-70 °C (temperature profile) [Zhang 2007]; 75 °C (above 75°C, the enzyme shows less than 20% of its optimal activity) [Zhu 2011]
pI in Aspergillus oryzae: 4.9 (sequence calculation) [Langston 2006]
pH stability in Aspergillus oryzae: 5-7 [Wiseman 1982]; 4-5 (30 min, purified piceid-beta-D-glucosidase, stable) [Zhang 2007]; 3-6.6 [Zhu 2011]
Thermal stability in Aspergillus oryzae: 45 °C (stable up to) [Riou 1998]; 45 °C [Wiseman 1982]; 65 °C (stable for 1 h) [Langston 2006]; 70 °C (inactivation) [Langston 2006]; 50 °C (30 min, purified piceid-beta-D-glucosidase, stable up to) [Zhang 2007]; 60 °C (30 min, purified piceid-beta-D-glucosidase, loss of 10% activity) [Zhang 2007]; 70 °C (purified piceid-beta-D-glucosidase, inactivation) [Zhang 2007]
Cloning in Aspergillus oryzae: expression of wild-type and mutant enzymes in Escherichia coli strain DH5alpha, display of the enzyme on the cell surface of Saccharomyces cerevisiae [Fukuda 2007]; expression as fusion protein with alpha-agglutinin on surface of Saccharomyces cerevisiae cells [Kaya 2008]
Purification in Aspergillus oryzae: to homogeneity, chromatography steps [Riou 1998]; by chromatographic steps to over 95% purity [Langston 2006]; native piceid-beta-D-glucosidase 12.6fold by ammonium sulfate fractionation, anion exchange chromatography, and freeze drying [Zhang 2007]; purified 138.85fold by ammonium sulfate precipitation, DE-22 ion exchange and Sephadex G-150 gel filtration chromatography [Zhu 2011]
Application in Aspergillus oryzae: biotechnology (production of isoflavone aglycones by the enzyme. Isoform BGL1 shows broad substrate specificity to various isoflavone glycosides, the residual ratio is reached to 6.2% of the total amount of isoflavone glycosides and the hydrolysis reaction is almost finished within 48 h) [Kaya 2008]; synthesis (co-expression of beta-glucosidase and endoglucanase in Saccharomyces cerevisiae. Ethanol fermentation from 20 g per l barley beta-glucan with the co-displaying strain reaches 7.94 g per l ethanol after 24 h of fermentation. The conversion rate of ethanol is 69.6% of the theoretical ethanol concentration) [Kotaka 2008]
Names used in Aspergillus oryzae: HGT-BG [Riou 1998]; BG [Langston 2006]; beta-glucosidase 1 [Fukuda 2007]; BGL1 [Fukuda 2007]; the enzyme belongs to the glycosyl hydrolase family 3 [Fukuda 2007]; piceid-beta-D-glucosidase [Zhang 2007]; Bgl3 [Kaya 2008]; beta-glucosidase [Zhu 2011]

Protein in Thermotoga petrophila: Tpet_0952 (A5IL97) (gene bglA) [Haq 2012a]; studied in [Zhang 2017]; Tnap_0656 (D2C716) [Akram 2018]; Tpet_0898 (A5IL43) [Shi 2018]; Tpet_0898 (A5IL43), Tpet_0952 (A5IL97) [Colussi 2015]; Tpet_0952 (A5IL97) [Haq 2012b]
Substrates and products in Thermotoga petrophila: 4-nitrophenyl beta-D-cellobioside + H2O -> 4-nitrophenol + cellobiose [Haq 2012a, Akram 2018]; 4-nitrophenyl beta-D-fucopyranoside + H2O -> 4-nitrophenol + beta-D-fucose [Haq 2012a]; 4-nitrophenyl beta-D-galactopyranoside + H2O -> 4-nitrophenol + beta-D-galactose [Haq 2012a]; 4-nitrophenyl beta-D-glucopyranoside + H2O -> 4-nitrophenol + beta-D-glucose [Haq 2012a]; 4-nitrophenyl beta-D-xylopyranoside + H2O -> 4-nitrophenol + D-xylopyranose [Haq 2012a, Akram 2018]; cellobiose + H2O -> 2 beta-D-glucose [Haq 2012a]; cellobiose + H2O -> 2 D-glucose [Zhang 2017, Akram 2018, Shi 2018]; 4-nitrophenyl alpha-D-fucopyranoside + H2O -> 4-nitrophenol + D-fucopyranose [Akram 2018]; 4-nitrophenyl beta-D-galactopyranoside + H2O -> 4-nitrophenol + D-galactopyranose [Akram 2018, Haq 2012b]; 4-nitrophenyl beta-D-glucopyranoside + H2O -> 4-nitrophenol + D-glucopyranose [Akram 2018, Shi 2018, Haq 2012b]; 4-nitrophenyl beta-D-glucopyranoside + H2O -> nitrophenol + D-glucose [Shi 2018]; cellobiose + H2O -> 2 D-glucose (the highest activity with cellobiose as the substrate approaches 1.7 U/g, native enzyme and enzyme immobilized on macroporous resin NKA-9 modified with polyethylenimine and glutaraldehyde) [Shi 2018]; cellulose + H2O -> ? [Shi 2018]; 4-nitrophenyl beta-D-glucopyranoside + H2O -> 4-nitrophenol + D-glucose [Colussi 2015]; 4-nitrophenyl beta-D-cellobioside + H2O -> 4-nitrophenol + D-cellobiose [Haq 2012b]; 4-nitrophenyl beta-D-fucopyranoside + H2O -> 4-nitrophenol + D-fucopyranose [Haq 2012b]; 4-nitrophenyl beta-D-xylopyranoside + H2O -> 4-nitrophenol + D-xylose [Haq 2012b]
Metals and ions in Thermotoga petrophila: Ca2+ (10 mM, 175% of initial activity) [Akram 2018]; Co2+ (10 mM, 110% of initial activity) [Akram 2018]; Mn2+ (10 mM, 115% of initial activity) [Akram 2018]; Zn2+ (10 mM, 120% of initial activity) [Akram 2018]; Zn2+ (2 mM Zn2+ increases the relative activity of the enzyme immobilized on macroporous resin NKA-9 modified with polyethylenimine and glutaraldehyde to 192% and 199% with cellobiose and 4-nitrophenyl beta-D-glucopyranoside as substrates, respectively) [Shi 2018]; Cu2+ (1 mM, reduces activity to 20%) [Haq 2012b]; Hg2+ (1 mM, reduces activity to 90%) [Haq 2012b]
Activators (+) in Thermotoga petrophila: Zn2+ (presence of 2 mM Zn2+ increases the relative activity of the immobilized enzyme to 192% and 199% with cellobiose and 4-nitrophenyl-beta-D-glucopyranoside as substrates) [Shi 2018]
Inhibitors (-) in Thermotoga petrophila: 1-propanol (40% v/v, almost complete inhibition) [Haq 2012a]; Cu2+ (20% inhibition at 1 mM) [Haq 2012a]; ethanol (40% v/v, almost complete inhibition) [Haq 2012a]; Hg2+ (90% inhibition at 1 mM) [Haq 2012a]; methanol (40% v/v, almost complete inhibition) [Haq 2012a]; the enzyme is not inhibited by glucose up to 5% w/v [Haq 2012a]; D-glucono-delta-lactone [Zhang 2017]; D-glucose [Zhang 2017, Akram 2018]; D-xylose [Akram 2018]; not inhibitory: EDTA (10 mM), 1% of Urea, 2-mercaptoethanol, Triton X-100, and Tween-80 [Akram 2018]; D-glucose (when the glucose concentration is 400 mM, the native enzyme is completely inactivated, and the enzyme immobilized on macroporous resin NKA-9 modified with polyethylenimine and glutaraldehyde with 2mM Zn2+ maintains 63% of its initial activity, which is 19.5% higher than the activity of immobilized enzyme in the absence of Zn2+) [Shi 2018]; 1-propanol (40% (v/v), activity is reduced to 2%) [Haq 2012b]; ethanol (40% (v/v), activity is reduced to 2%) [Haq 2012b]; methanol (40% (v/v), activity is reduced to 2%) [Haq 2012b]; not inhibited by glucose up to 5% (w/v) [Haq 2012b]
Ki in Thermotoga petrophila: 0.03 mM for D-glucono-delta-lactone (pH 4.5, 50°C) [Zhang 2017]; 75 mM for D-glucose (pH 4.5, 50°C) [Zhang 2017]; 150 mM for D-glucose (pH 5.0, 85°C) [Akram 2018]; 200 mM for D-xylose (pH 5.0, 85°C) [Akram 2018]
KM in Thermotoga petrophila: 2.8 mM for 4-nitrophenyl-beta-D-glucopyranoside (pH 7.0, 90°C) [Haq 2012a]; 4.3 mM for 4-nitrophenyl-beta-D-cellobioside (pH 7.0, 90°C) [Haq 2012a]; 25 mM for 4-nitrophenyl-beta-D-xylopyranoside (pH 7.0, 90°C) [Haq 2012a]; 0.45 mM for 4-nitrophenyl beta-D-glucopyranoside (pH 5.0, 85°C) [Akram 2018]; 1.11 mM for 4-nitrophenyl beta-D-cellobioside (pH 5.0, 85°C) [Akram 2018]; 1.34 mM for 4-nitrophenyl beta-D-xylopyranoside (pH 5.0, 85°C) [Akram 2018]; 2.35 mM for 4-nitrophenyl beta-D-galactopyranoside (pH 5.0, 85°C) [Akram 2018]; 2.95 mM for 4-nitrophenyl alpha-D-fucopyranoside (pH 5.0, 85°C) [Akram 2018]; 7.35 mM for cellobiose (pH 5.0, 85°C) [Akram 2018]; 2.32 mM for 4-nitrophenyl beta-D-glucopyranoside (pH 5.0, 90°C, without Zn2+) [Shi 2018]; 3.03 mM for 4-nitrophenyl beta-D-glucopyranoside (pH 5.0, 90°C, 2 mM Zn2+) [Shi 2018]; 2.8 mM for 4-nitrophenyl beta-D-glucopyranoside (pH 7.0, 90°C) [Haq 2012b]; 4.3 mM for 4-nitrophenyl beta-D-cellobioside (pH 7.0, 90°C) [Haq 2012b]; 25 mM for 4-nitrophenyl beta-D-xylopyranoside (pH 7.0, 90°C) [Haq 2012b]
kcat in Thermotoga petrophila: 5300 s-1 for 4-nitrophenyl-beta-D-xylopyranoside (pH 7.0, 90°C) [Haq 2012a]; 17500 s-1 for 4-nitrophenyl-beta-D-cellobioside (pH 7.0, 90°C) [Haq 2012a]; 87400 s-1 for 4-nitrophenyl-beta-D-glucopyranoside (pH 7.0, 90°C) [Haq 2012a]; 1469.8 s-1 for cellobiose (pH 5.0, 85°C) [Akram 2018]; 78809.5 s-1 for 4-nitrophenyl beta-D-galactopyranoside (pH 5.0, 85°C) [Akram 2018]; 83730.2 s-1 for 4-nitrophenyl beta-D-cellobioside (pH 5.0, 85°C) [Akram 2018]; 114048 s-1 for 4-nitrophenyl alpha-D-fucopyranoside (pH 5.0, 85°C) [Akram 2018]; 232540 s-1 for 4-nitrophenyl beta-D-xylopyranoside (pH 5.0, 85°C) [Akram 2018]; 1214290 s-1 for 4-nitrophenyl beta-D-glucopyranoside (pH 5.0, 85°C) [Akram 2018]; 26.89 s-1 for 4-nitrophenyl beta-D-glucopyranoside (pH 5.0, 90°C, without Zn2+) [Shi 2018]; 51.43 s-1 for 4-nitrophenyl beta-D-glucopyranoside (pH 5.0, 90°C, 2 mM Zn2+) [Shi 2018]; 5300 s-1 for 4-nitrophenyl beta-D-xylopyranoside (pH 7.0, 90°C) [Haq 2012b]; 17500 s-1 for 4-nitrophenyl beta-D-cellobioside (pH 7.0, 90°C) [Haq 2012b]; 87400 s-1 for 4-nitrophenyl beta-D-glucopyranoside (pH 7.0, 90°C) [Haq 2012b]
kcat/KM in Thermotoga petrophila: 210 mM-1 s-1 for 4-nitrophenyl-beta-D-xylopyranoside (pH 7.0, 90°C) [Haq 2012a]; 4100 mM-1 s-1 for 4-nitrophenyl-beta-D-cellobioside (pH 7.0, 90°C) [Haq 2012a]; 30800 mM-1 s-1 for 4-nitrophenyl-beta-D-glucopyranoside (pH 7.0, 90°C) [Haq 2012a]; 200 mM-1 s-1 for cellobiose (pH 5.0, 85°C) [Akram 2018]; 33536 mM-1 s-1 for 4-nitrophenyl beta-D-galactopyranoside (pH 5.0, 85°C) [Akram 2018]; 38660 mM-1 s-1 for 4-nitrophenyl alpha-D-fucopyranoside (pH 5.0, 85°C) [Akram 2018]; 75433 mM-1 s-1 for 4-nitrophenyl beta-D-cellobioside (pH 5.0, 85°C) [Akram 2018]; 173537 mM-1 s-1 for 4-nitrophenyl beta-D-xylopyranoside (pH 5.0, 85°C) [Akram 2018]; 2698410 mM-1 s-1 for 4-nitrophenyl beta-D-glucopyranoside (pH 5.0, 85°C) [Akram 2018]; 11.6 mM-1 s-1 for 4-nitrophenyl beta-D-glucopyranoside (pH 5.0, 90°C, without Zn2+) [Shi 2018]; 17 mM-1 s-1 for 4-nitrophenyl beta-D-glucopyranoside (pH 5.0, 90°C, 2 mM Zn2+) [Shi 2018]; 210 mM-1 s-1 for 4-nitrophenyl beta-D-xylopyranoside (pH 7.0, 90°C) [Haq 2012b]; 4100 mM-1 s-1 for 4-nitrophenyl beta-D-cellobioside (pH 7.0, 90°C) [Haq 2012b]; 30800 mM-1 s-1 for 4-nitrophenyl beta-D-glucopyranoside (pH 7.0, 90°C) [Haq 2012b]
Specific activity in Thermotoga petrophila: 2.3 µmol/min/mg (purified recombinant enzyme, substrate cellobiose, pH 7.0, 90°C) [Haq 2012a]; 1520 µmol/min/mg (purified recombinant enzyme, substrate 4-nitrophenyl-beta-D-xylopyranoside, pH 7.0, 90°C) [Haq 2012a]; 9400 µmol/min/mg (purified recombinant enzyme, substrate 4-nitrophenyl-beta-D-cellobioside, pH 7.0, 90°C) [Haq 2012a]; 14000 µmol/min/mg (purified recombinant enzyme, substrate 4-nitrophenyl-beta-D-galactopyranoside, pH 7.0, 90°C) [Haq 2012a]; 29200 µmol/min/mg (purified recombinant enzyme, substrate 4-nitrophenyl-beta-D-fucopyranoside, pH 7.0, 90°C) [Haq 2012a]; 30400 µmol/min/mg (purified recombinant enzyme, substrate 4-nitrophenyl-beta-D-glucopyranoside, pH 7.0, 90°C) [Haq 2012a]; 42.6 µmol/min/mg (pH 4.5, 50°C) [Zhang 2017]; 130000 µmol/min/mg (pH 5.0, 85°C) [Akram 2018]
Function in Thermotoga petrophila: enzyme-substrate docking studies, overview [Haq 2012a]
Subunits in Thermotoga petrophila: x * 51500 SDS-PAGE [Haq 2012a]; x * 81000, SDS-PAGE [Akram 2018]; homodimer (beta-glucosidase TpBGL1 is a stable homodimer in solution. The oligomerization state does change in response to decreasing the pH from 6 to 4 at 20°C) [Colussi 2015]; homodimer (beta-glucosidase TpBGL3 is a stable homodimer in solution. The oligomerization state does change in response to decreasing the pH from 6 to 4 at 20°C) [Colussi 2015]
Molecular weight in Thermotoga petrophila: 51500 Da (x * 51500 SDS-PAGE) [Haq 2012a]; 54000 Da (beta-glucosidase TpBGL1, SDS-PAGE) [Colussi 2015]; 84000 Da (beta-glucosidase TpBGL3, SDS-PAGE) [Colussi 2015]; 102000 Da (beta-glucosidase TpBGL3, dynamic light scattering at pH 6) [Colussi 2015]; 113000 Da (beta-glucosidase TpBGL1, dynamic light scattering at pH 4) [Colussi 2015]; 167000 Da (beta-glucosidase TpBGL1, dynamic light scattering at pH 4) [Colussi 2015]; 182000 Da (beta-glucosidase TpBGL3, dynamic light scattering at pH 6) [Colussi 2015]; 51500 Da (SDS-PAGE) [Haq 2012b]
pH optimum in Thermotoga petrophila: 7-8 [Haq 2012a, Haq 2012b]; 6 [Zhang 2017]; 5 [Akram 2018, Shi 2018]; 5 (optimal pH-value of native enzyme and of the enzyme immobilized on macroporous resin NKA-9 modified with polyethylenimine and glutaraldehyde) [Shi 2018]; 4 (beta-glucosidase TpBGL3) [Colussi 2015]; 6 (beta-glucosidase TpBGL1) [Colussi 2015]
pH range in Thermotoga petrophila: 4-10 (activity range, profile overview) [Haq 2012a]; 4.5 (55% of maximum activity) [Zhang 2017]; 4-6 [Akram 2018]; 4-7 (pH 4.0: about 65% of maximal activity, pH 7.0: about 45% of maximal activity, enzyme immobilized on macroporous resin NKA-9 modified with polyethylenimine and glutaraldehyde) [Shi 2018]; 4.5-6 (pH 4.5: about 85% of maximal activity, pH 6.0: about 65% of maximal activity, native enzyme) [Shi 2018]; 3-5 (pH 3.0: about 65% of maximal activity, pH 5.0: about 70% of maximal activity, beta-glucosidase TpBGL3) [Colussi 2015]; 4-8 (pH 4.0: about 45% of maximal activity, pH 8.0: about 60% of maximal activity, beta-glucosidase TpBGL1) [Colussi 2015]; 4-9 (pH 4.0: about 40% of maximal activity, pH 9.0: about 90% of maximal activity) [Haq 2012b]
Temperature optimum in Thermotoga petrophila: 80-90 °C [Haq 2012a, Haq 2012b]; 75 °C [Zhang 2017]; 85 °C [Akram 2018]; 90 °C [Shi 2018]; 90 °C (optimal temperature of native enzyme and of the enzyme immobilized on macroporous resin NKA-9 modified with polyethylenimine and glutaraldehyde) [Shi 2018]; 70 °C (assay at) [Colussi 2015]
Temperature range in Thermotoga petrophila: 30-100 °C (activity range, profile overview) [Haq 2012a]; 70-95 °C (more than 75% of maximum activity) [Akram 2018]; 60-95 °C (60°C: about 50% of maximal activity, 95°C: about 65% of maximal activity, native enzyme) [Shi 2018]; 60-95 °C (60°C: about 50% of maximal activity, 95°C: about 75% of maximal activity, enzyme immobilized on macroporous resin NKA-9 modified with polyethylenimine and glutaraldehyde) [Shi 2018]; 30-100 °C (30°C: about 40% of maximal activity, 100°C: about 30% of maximal activity) [Haq 2012b]
pH stability in Thermotoga petrophila: 3.5 (42% of the initial activity for the enzyme immobilized on macroporous resin NKA-9 modified with polyethylenimine and glutaraldehyde remains, the activity of free enzyme is completely lost) [Shi 2018]; 8 (the enzyme immobilized on macroporous resin NKA-9 modified with polyethylenimine and glutaraldehyde retains 79.6% of the initial activity underalkaline conditions (pH 8.0), which is higher by 32% compared with native enzyme) [Shi 2018]; 6 (beta-glucosidase TpBGL1 shows higher stability at pH 6 than at pH 4) [Colussi 2015]
Thermal stability in Thermotoga petrophila: 85 °C (7 h, 84% of the residual activity of the enzyme immobilized on macroporous resin NKA-9 modified with polyethylenimine and glutaraldehyde is retained, 63% of the residual activity of the native enzyme is retained. The temperature stability of the immobilized enzyme is better than that of the free enzyme) [Shi 2018]; 80 °C (at pH 4 the ellipticity at 222 nm of beta-glucosidase TpBGL1 remains relatively constant at temperatures lower than 80°C. A progressive decrease is observed when the temperature is increased above 80°C) [Colussi 2015]; 80-90 °C (at temperatures between 80 and 90°C, beta-glucosidase TpBGL1 is more unstable at pH 4 than pH 6) [Colussi 2015]; 90 °C (for beta-glucosidase TpBGL3 at both pH 6 and 4, the ellipticities at 222 nm remain relatively constant at temperatures lower than 90°C. A decrease in the ellipticities at 222 nm is observed at temperatures higher than 90°C, suggesting a loss of regular secondary structure, the process is irreversible) [Colussi 2015]; 100 °C (beta-glucosidase TpBGL1 at pH 6 can not be completely unfolded at 100°C. At pH 4 TpBGL1 drastically loses regular secondary structure at temperatures higher than 80°C with a complete unfolding at 100°C. At both pH values, the processes are essentially irreversible) [Colussi 2015]; 100 °C (beta-glucosidase TpBGL3 can be thermally denatured at pH 4 and at pH 6, the process is irreversible) [Colussi 2015]
Stability in Thermotoga petrophila: the residual activity of the enzyme immobilized on macroporous resin NKA-9 modified with polyethylenimine and glutaraldehyde is 68% of the initial activity at the end of 10 repeated cycles [Shi 2018]; Zn2+ greatly improves the reusability, glucose tolerance and high-temperature stability of the enzyme immobilized on macroporous resin NKA-9 modified with polyethylenimine and glutaraldehyde [Shi 2018]
Storage in Thermotoga petrophila: 4°C, purified, crude supernatant, and heat-treated enzyme remaine stable for 1 year [Akram 2018]
Organic solvents in Thermotoga petrophila: Acetone (20% v/v, not inhibitory, 50% v/v, 50% loss of activity) [Akram 2018]; acetonitrile (20% v/v, not inhibitory, 50% v/v, 54% loss of activity) [Akram 2018]; dimethylformamide (20% v/v, not inhibitory, 50% v/v, 48% loss of activity) [Akram 2018]; DMSO (20% v/v, not inhibitory, 50% v/v, 50% loss of activity) [Akram 2018]; Ethanol (10%, 140% of initial activity) [Akram 2018]; Ethyl acetate (20% v/v, not inhibitory, 50% v/v, 56% loss of activity) [Akram 2018]; isopropanol (10%, 155% of initial activity) [Akram 2018]; Methanol (10%, 148% of initial activity) [Akram 2018]; n-Butanol (10%, 151% of initial activity) [Akram 2018]
Crystal structure in Thermotoga petrophila: molecular modeling of structure [Akram 2018]
Cloning in Thermotoga petrophila: gene bglA, recombinant expression in Escherichia coli strain BL21 Codon-Plus [Haq 2012a]; exprression in Escherichia coli [Akram 2018]; expression in Escherichia coli [Shi 2018]; expression in Escherichia coli strain BL21 Codon-Plus [Haq 2012b]
Purification in Thermotoga petrophila: recombinant enzyme from Escherichia coli strain BL21 Codon-Plus [Haq 2012a]

References:
[Riou 1998] Riou, C.; Salmon, J.P.; Vallier, M.J.; Gunata, Z.; Barre, P. Purification, characterization, and substrate specificity of a novel highly glucose-tolerant beta-glucosidase from Aspergillus oryzae (1998), Appl. Environ. Microbiol., 64, 3607-3614.
[Wiseman 1982] Wiseman, A. Fungal and other beta-D-glucosidases - their properties and applications (1982), Enzyme Microb. Technol., 4, 73-78.
[Langston 2006] Langston, J.; Sheehy, N.; Xu, F. Substrate specificity of Aspergillus oryzae family 3 beta-glucosidase (2006), Biochim. Biophys. Acta, 1764, 972-978.
[Fukuda 2007] Fukuda, T.; Kato-Murai, M.; Kadonosono, T.; Sahara, H.; Hata, Y.; Suye, S.; Ueda, M. Enhancement of substrate recognition ability by combinatorial mutation of beta-glucosidase displayed on the yeast cell surface (2007), Appl. Microbiol. Biotechnol., 76, 1027-1033.
[Zhang 2007] Zhang, C.; Li, D.; Yu, H.; Zhang, B.; Jin, F. Purification and characterization of piceid-beta-D-glucosidase from Aspergillus oryzae (2007), Process Biochem., 42, 83-88.
[Kaya 2008] Kaya, M.; Ito, J.; Kotaka, A.; Matsumura, K.; Bando, H.; Sahara, H.; Ogino, C.; Shibasaki, S.; Kuroda, K.; Ueda, M.; Kondo, A.; Hata, Y. Isoflavone aglycones production from isoflavone glycosides by display of beta-glucosidase from Aspergillus oryzae on yeast cell surface (2008), Appl. Microbiol. Biotechnol., 79, 51-60.
[Kotaka 2008] Kotaka, A.; Bando, H.; Kaya, M.; Kato-Murai, M.; Kuroda, K.; Sahara, H.; Hata, Y.; Kondo, A.; Ueda, M. Direct ethanol production from barley beta-glucan by sake yeast displaying Aspergillus oryzae beta-glucosidase and endoglucanase (2008), J. Biosci. Bioeng., 105, 622-627.
[Zhu 2011] Zhu, F.M.; Du, B.; Gao, H.S.; Liu, C.J.; Li, J. Purification and characterization of an intracellular beta-glucosidase from the protoplast fusant of Aspergillus oryzae and Aspergillus niger (2011), Appl. Biochem. Microbiol., 46, 626-632.
[Haq 2012a] Haq, I.U.; Khan, M.A.; Muneer, B.; Hussain, Z.; Afzal, S.; Majeed, S.; Rashid, N.; Javed, M.M.; Ahmad, I. Cloning, characterization and molecular docking of a highly thermostable beta-1,4-glucosidase from Thermotoga petrophila (2012), Biotechnol. Lett., 34, 1703-1709.
[Zhang 2017] Zhang, Z.; Wang, M.; Gao, R.; Yu, X.; Chen, G. Synergistic effect of thermostable beta-glucosidase TN0602 and cellulase on cellulose hydrolysis (2017), 3 Biotech, 7, 54 .
[Akram 2018] Akram, F.; Haq, I.; Mukhtar, H. Gene cloning, characterization and thermodynamic analysis of a novel multidomain hyperthermophilic GH family 3 beta-glucosidase (TnBglB) from Thermotoga naphthophila RKU-10T (2018), Process Biochem., 66, 70-81 .
[Shi 2018] Shi, X.; Zhao, L.; Pei, J.; Ge, L.; Wan, P.; Wang, Z.; Xiao, W. Highly enhancing the characteristics of immobilized thermostable beta-glucosidase by Zn2+ (2018), Process Biochem., 66, 89-96 .
[Colussi 2015] Colussi, F.; Da Silva, V.; Miller, I.; Cota, J.; De Oliveira, L.; De Oliveira Neto, M.; Squina, F.; Garcia, W. Oligomeric state and structural stability of two hyperthermophilic beta-glucosidases from Thermotoga petrophila (2015), Amino Acids, 47, 937-948 .
[Haq 2012b] Haq, I.; Khan, M.; Muneer, B.; Hussain, Z.; Afzal, S.; Majeed, S.; Rashid, N.; Javed, M.; Ahmad, I. Cloning, characterization and molecular docking of a highly thermostable beta-1,4-glucosidase from Thermotoga petrophila (2012), Biotechnol. Lett., 34, 1703-1709 .